MNXR173465: R06083

Reaction: UDP (MNXM1102128) + 1,4-beta-D-Xylan (MNXM741418) = UDP-alpha-D-xylose (MNXM1363954)
Not balanced or not checked.
Compounds:
- UDP (MNXM1102128; chebi:58223), C9H11N2O12P2, charge -3, SMILES O=C1C=CN([C@@H]2O[C@H](COP(=O)([O-])OP(=O)([O-])[O-])[C@@H](O)[C@H]2O)C(=O)N1
- 1,4-beta-D-Xylan (MNXM741418; seedM:cpd12085)
- UDP-alpha-D-xylose (MNXM1363954; chebi:57632), C14H20N2O16P2, charge -2, SMILES O=C1C=CN([C@@H]2O[C@H](COP(=O)([O-])OP(=O)([O-])O[C@H]3OC[C@@H](O)[C@H](O)[C@H]3O)[C@@H](O)[C@H]2O)C(=O)N1
EC numbers: 2.4.2.24 (1,4-beta-D-xylan synthase)

The same reaction in each source database:
- ModelSEED rxn15581 (R06083): UDP-xylose = UDP + 1,4-beta-D-Xylan
